Evasion of Oncogene Induced Senescence Due to p14ARF Defects

Organism: Homo sapiens
Source: Reactome R-HSA-9646303

In cell culture, p14ARF (CDKN2A transcript 4, CDKN2A-4, ARF), one of the two main protein products of the CDKN2A gene, contributes to oncogene induced senescence by stabilizing TP53 (p53). The function of p14ARF in p53 stabilization through sequestration of MDM2, a p53 ubiquitin ligase, depends on the nuclear localization of p14ARF and its ability to interact with MDM2. The nuclear localization signal and the MDM2 interaction domain map to the first 15 amino acids of the N-terminus of p14ARF. This region is encoded by the p14ARF-specific exon 1beta of CDKN2A. An independent MDM2-binding domain localized to the C-terminus of p14ARF (Lohrum et al. 2000). Insertion of 16 nucleotides in exon 1beta results in a frameshift truncation of p14ARF, responsible for a familial melanoma syndrome in which the p16INK4A product of the CDKN2A gene is unaffected. This mutation is rare and has so far been reported in one family only. The mutant protein, p14ARF V22Pfs*46 has the nucleotide localization signal and the N-terminal MDM2 interaction region preserved, but is unable to translocate from the cytosol to the nucleus, possibly due to aberrant conformation (Rizos, Puig et al. 2001), and also lacks the C-terminal MDM2 interaction region. Relocation of wild type p14ARF to the cytosol has been observed in melanoma (Rizos, Darmanian et al. 2001) and aggressive thyroid papillary carcinoma (Ferru et al. 2006). Genomic deletion of exon 1beta, with exons 1alpha, 2 and 3 intact, has been reported in about 30% of melanoma cases with genomic deletions involving the CDKN2A locus (Freedberg et al. 2008). Several different familial melanoma germline mutations map to the exon 1beta splice donor site (Harland et al. 2005).
The ability of p14ARF to localize to the nucleolus also plays a role in p14ARF-mediated stabilization of p53. Mutations in exon 2 of the CDKN2A gene can lead to missense mutations in p14ARF that affect its nucleolar localization and p53 stabilization, but the exact mechanism has not been fully elucidated (Zhang and Xiong 1999, reviewed by Fontana et al. 2019).
References, PMID: 17117177, 11518711, 18505964, 30836703, 10801444, 15856016, 11571653, 10360174

Part of: Diseases of Cellular Senescence

Steps:

Step 1: p14ARF mutant does not translocate to the nucleus
Failed reaction: it does not take place, and no products form. Normal inputs: p14ARF 60ins16 (CDKN2A)
Location: cytosol
A germline mutation affecting exon 1beta of the CDKN2A locus is associated with a familial melanoma syndrome. The mutation represents an insertion of 16 nucleotides (CGGCCCGCCGCGAGTG) between coding bases 60 and 61 in exon 1beta. This insertion results in a frameshift, starting at arginine codon at position 21 of p14ARF, with the first amino acid changed being valine at position 22, and ending with a premature stop codon at position 67. The mutant protein p14ARF V22Pfs*46 (p14ARF 60ins16) is unable to translocate to the nucleus and stabilize TP53 (Rizos, Puig et al. 2001).
Where:
  p14ARF 60ins16 (CDKN2A): with Replacement of residues 21 to 66 by PAASEGFRGSHPAAHGGVGSARGARRCGPRADATEEPASRAAAAS
References, PMID: 11571653

Members (1): CDKN2A